Reaction: H+ + NADPH + 2-Phthalaldehyde <-> NADP+ + 2-Hydroxymethylbenzaldehyde (SABIO-RK)
MetaNetX Reaction: MNXR172314

Schizosaccharomyces pombe: pyridoxine 4-dehydrogenase (EC 1.1.1.65).
  - H+ + 2-Phthalaldehyde + NADPH => 2-Hydroxymethylbenzaldehyde + NADP+; rate law Michaelis-Menten; pH 7.5, 37 °C; Km(2-Phthalaldehyde) 0.000118 ± 1e-05 M, kcat 0.02133 s^-1, kcat/Km(2-Phthalaldehyde) 180 M^-1 s^-1, concentration(NADPH) 0.0002 M